# 3-fluorocatechol:oxygen 1,2-oxidoreductase
KEGG reaction R08114

Equation:
3-Fluorocatechol + Oxygen <=> 2-Fluoro-cis,cis-muconate

Compounds:
- Oxygen (C00007, O2)
- 3-Fluorocatechol (C16472, C6H5FO2)
- 2-Fluoro-cis,cis-muconate (C16475, C6H5FO4)

Substrate-product pairs:
- 3-Fluorocatechol / 2-Fluoro-cis,cis-muconate (RC00535)

Pathways:
- Fluorobenzoate degradation (map00364)
- Microbial metabolism in diverse environments (map01120)

Enzymes:
- 1.99.2.3 Transferred to (EC 1.13.11.1)

Orthologs:
- catechol 1,2-dioxygenase (catA, K03381)
